VTE1, tocopherol cyclase (Arabidopsis thaliana)
===============================================

Lipid-related gene in the LIPID MAPS Proteome Database (LMP011355). Gene ID 829413. UniProt Q94FY7.

Synonyms: ATSDX1; F4D11.30; F4D11_30; SUCROSE EXPORT DEFECTIVE 1; VITAMIN E DEFICIENT 1; VTE1
Summary: Tocopherol cyclase involved in tocopherol (vitamin E)synthesis. VTE1 over-expressing plants have increased tocopherol indicating VTE1 is a major limiting factor in tocopherol synthesis. Mutants defective in this gene accumulate high amounts of zeaxanthin in conditions of high light or low temperature. Plays a role in the adaptation to low temperature stress, notably phloem loading.
GO function: tocopherol cyclase activity (IEA)
Domains: Tocopherol_cyclase